Pathway figure: Signaling pathways involved in TC adhesion-induced ICAM-1 expression on ECs under flow chamber conditions
Paper: Melanoma upregulates ICAM-1 expression on endothelial cells through engagement of tumor CD44 with endothelial E-selectin and activation of a PKCα–p38–SP-1 pathway. Pu Zhang, et al. FASEB J. 2014 Nov;28(11):4591-4609. PMC4200333, F9
Automatic matches of the figure's words to Homo sapiens gene names (unchecked): CD44, ICAM1, SP1
